Organism: Homo sapiens
Source: PhosphoSitePlus regulatory sites

Modified sites with a known effect (2):
- S399 phosphorylation: EERPGEQsQGTQSQG | domain Menin | function: phosphorylation | note: important for dephosphorylation of S487 | PMID 21264250
- S548 phosphorylation: QVPAPTAsPPPEGPV | domain Menin | function: molecular association, regulation | protein binding: POLR2A (disrupted) | PMID 21264250

Protein: MEN1 (menin 1)
Protein type: Transcription, coactivator/corepressor
UniProt: O00255-1
